L-arginine degradation via AST pathway in Escherichia coli O6:K15:H31 (strain 536 / UPEC)

Class: Amino-acid degradation

Sub-pathway: L-glutamate and succinate from L-arginine
Step 1 of 5: Arginine N-succinyltransferase, gene astA (ECP_1693), UniProt Q0TH83, EC 2.3.1.109
  succinyl-CoA + L-arginine = N(2)-succinyl-L-arginine + CoA + H(+) [RHEA:15185]
  Function: Catalyzes the transfer of succinyl-CoA to arginine to produce N(2)-succinylarginine.
  Evidence for the pathway: by sequence model
Step 2 of 5: N-succinylarginine dihydrolase, gene astB (ECP_1691), UniProt Q0TH85, EC 3.5.3.23
  N(2)-succinyl-L-arginine + 2 H2O + 2 H(+) = N(2)-succinyl-L-ornithine + 2 NH4(+) + CO2 [RHEA:19533]
  Function: Catalyzes the hydrolysis of N(2)-succinylarginine into N(2)-succinylornithine, ammonia and CO(2).
  Evidence for the pathway: by sequence model
Step 3 of 5: Succinylornithine transaminase, gene astC (ECP_1694), UniProt Q0TH82, EC 2.6.1.81
  N(2)-succinyl-L-ornithine + 2-oxoglutarate = N-succinyl-L-glutamate 5-semialdehyde + L-glutamate [RHEA:16953]
  Cofactors: pyridoxal 5'-phosphate
  Evidence for the pathway: by sequence model
Step 4 of 5: N-succinylglutamate 5-semialdehyde dehydrogenase, gene astD (ECP_1692), UniProt Q0TH84, EC 1.2.1.71
  N-succinyl-L-glutamate 5-semialdehyde + NAD(+) + H2O = N-succinyl-L-glutamate + NADH + 2 H(+) [RHEA:10812]
  Function: Catalyzes the NAD-dependent reduction of succinylglutamate semialdehyde into succinylglutamate.
  Evidence for the pathway: by sequence model
Step 5 of 5: Succinylglutamate desuccinylase, gene astE (ECP_1690), UniProt Q0TH86, EC 3.5.1.96
  N-succinyl-L-glutamate + H2O = L-glutamate + succinate [RHEA:15169]
  Cofactors: Zn(2+)
  Function: Transforms N(2)-succinylglutamate into succinate and glutamate.
  Evidence for the pathway: by sequence model
